Candidate Homo sapiens genes, from OCR of the figure and alias matching: SLC40A1, BAD, BIK, FADD, MTOR, GPX4, BAX, ATG12

Caption: The pathways and molecular mechanisms of PEFs in promoting tumor cells death. PEFs primarily promote tumor cells death through three main pathways: apoptosis, autophagy, and ferroptosis. In apoptosis, one mechanism involves PEFs inducing an increase in endogenous ROS levels, which activates downstream pro-apoptotic proteins BAD and BIK; this activation inhibits the anti-apoptotic protein BCL-2, leading to the release of Bax and Bak, which subsequently activate caspase-3/7 and trigger apoptosis. Alternatively, PEFs promote apoptosis by triggering death receptors on the cell surface, leading to the recruitment of the adaptor protein FADD and the activation of caspase-8; this in turn activates caspase-3/7, resulting in substrate protein hydrolysis and cell death. Autophagy is induced by PEFs influencing the PI3K-Akt and MAPK/Erk1/2 signaling pathways to activate the downstream mTOR pathway; this activation promotes the formation of the Beclin-1/ATG12/LC3 complex, leading to autophagosome generation, fusion with lysosomes, and ultimately cell death. For ferroptosis, one mechanism involves PEFs affecting the metal transporter SLC40A1 to increase Fe²+ uptake; this increased iron influx inhibits the GSH/GPX4 antioxidant system, resulting in the accumulation of large amounts of phospholipid hydroperoxides (PLOOH), which disrupt membrane integrity and induce ferroptosis. Note: Solid lines indicate reported cases, while dashed lines indicate unreported cases
Paper: Pulsed electric fields: a sharp sword in the battle against cancers. Lu Zhang, et al. Front Immunol. 2025 Nov 20;16(NA). PMC12675479, F2
Pathway figure: Pathways and molecular mechanisms of PEFs in promoting tumor cells death
